Structural diversity of N- and O-glycans and their dysregulation in HCC
Unveiling the hidden regulators: how post-translational modifications influence the progression and treatment of hepatocellular carcinoma. Shuaiyong Qi, et al. Front Oncol. 2026 Feb 25;16(NA). PMC12975436, F6

Structural diversity of N- and O-glycans and their dysregulation in HCC. This figure depicts the biosynthesis of N-linked and O-linked glycans and their aberrant regulation in pathologies such as cancer. N-glycans are attached to Asn residues and mature from high-mannose precursors to complex or hybrid structures through sequential enzymatic steps in the endoplasmic reticulum and Golgi apparatus. O-glycans are initiated on Thr or Ser residues, beginning typically with N-acetylgalactosamine (GalNAc) and extended by additional sugars. Both pathways utilize a defined set of monosaccharides, including mannose, galactose, N-acetylglucosamine (GlcNAc), fucose, and sialic acid (N-acetylneuraminic acid, Neu5Ac), whose arrangement determines glycan function. The label “Dysregulated glycosylation” highlights that altered glycan synthesis—such as increased branching, fucosylation, or sialylation—is a hallmark of cancers like HCC. These changes modulate protein stability, cell-cell adhesion, receptor signaling, and immune interactions, contributing to tumor progression, metastasis, and therapy resistance. Thus, glycan alterations serve as potential diagnostic biomarkers and therapeutic targets in oncology
